Target: TRIT1
Organism: Homo sapiens
Identifier: Q9H3H1
Protein name: tRNA dimethylallyltransferase

Regulation collected from pathway and interaction resources:
ATR (Serine/threonine-protein kinase ATR) acts on TRIT1 [SPIKE; PMID 18077418]
AR (Androgen receptor) regulates transcription of TRIT1 [HTRIdb; PMID 20610535]
Transcription factors without a cited paper, each regulates transcription of TRIT1: E2F1 [PAZAR, RegNetwork, TRED, DoRothEA confidence A]
Small molecules without a cited paper, each acts on TRIT1: 9444 [CancerDrugsDB]
Binding partners, no direction known: HGH1 [HPRD, SPIKE; PMID 16169070, 17145710]

Intercellular roles and location: intracellular